MNXR118168: reaction in the MetaNetX namespace

Reaction: O-Methylandrocymbine + O2 = N-Formyldemecolcine + H2O
Mass and charge balanced.
Compounds:
- O-Methylandrocymbine (MNXM5859; chebi:80674), C22H27NO5, charge 0, SMILES COC1=C[C@@]23CCN(C)[C@@H](CCC4=C2C(OC)=C(OC)C(OC)=C4)C3=CC1=O
- O2 (MNXM735438; chebi:15379), O2, charge 0, SMILES O=O
- N-Formyldemecolcine (MNXM7570; chebi:80675), C22H25NO6, charge 0, SMILES COC1=CC=C2C(=CC1=O)[C@@H](N(C)C=O)CCC1=CC(OC)=C(OC)C(OC)=C12
- H2O (WATER; mnx:WATER), H2O, charge 0, SMILES [H]O[H]
EC numbers: 1.14.13

The same reaction in each source database:
- MetaCyc RXN-13556: O-methylandrocymbine + dioxygen => N-formyldemecolcine + H2O
- ModelSEED rxn41006: O2 + O-Methylandrocymbine = H2O + H+ + N-Formyldemecolcine
